Schematic diagram showing steps in the signaling pathway by which P
Activation of NF-κB via a Src-dependent Ras-MAPK-pp90rsk pathway is required for Pseudomonas aeruginosa-induced mucin overproduction in epithelial cells. Jian-Dong Li, et al. Proc Natl Acad Sci U S A. 1998 May 12;95(10):5718-5723. PMC20445, F6

Schematic diagram showing steps in the signaling pathway by which P. aeruginosa up-regulates human MUC2 mucin gene transcription. As indicated, P. aeruginosa releases LPS, thereby activating a c-Src-Ras-Raf-1-MEK1/2-MAPK (ERK1/2)-pp90rsk pathway, which in turn leads to the activation of NF-κB and triggers MUC2 mucin transcription. LBP, LPS-binding protein. The overproduced mucin, in concert with abnormal airway lining fluid secondary to CFTR mutation, leads to airway mucus obstruction and lung failure.

Automatic matches of the figure's words to Homo sapiens gene names (unchecked): LBP, CFTR, SRC, PPY
